One subsystem of iCHOv1, a genome-scale metabolic model of Cricetulus griseus: 8 reactions and 3 genes.

1. Itaconate--CoA ligase (GDP-forming), mitochondrial, EC 6.2.1.4
   CoA + GTP + Itaconate <=> GDP + Itaconyl CoA + Phosphate  (mitochondria)
   Genes: Suclg1 and Suclg2
   KEGG R02405; MetaNetX MNXR100883

2. L-Citramalyl-CoA hydro-lyase, mitochondrial, EC 4.2.1.56
   H2O + Itaconyl CoA <=> L-Citramalyl-CoA  (mitochondria)
   MetaNetX MNXR96732

3. L-Citramalyl-CoA pyruvate-lyase, EC 4.1.3.25
   L-Citramalyl-CoA => Acetyl-CoA + Pyruvate  (mitochondria)
   MetaNetX MNXR96733

4. Methylglutaconase, mitochondrial
   L-Citramalyl-CoA <=> H2O + Mesaconyl-CoA  (mitochondria)
   MetaNetX MNXR101512

5. Mesaconate--CoA ligase (ADP-forming), mitochondrial
   ATP + CoA + Mesaconate;(E)-2-Methyl-2-butenedioic acid <=> ADP + Mesaconyl-CoA + Phosphate  (mitochondria)
   Genes: Suclg1 and Sucla2
   MetaNetX MNXR101452

6. Mesaconate--CoA ligase (GDP-forming)
   CoA + GTP + Mesaconate;(E)-2-Methyl-2-butenedioic acid <=> GDP + Mesaconyl-CoA + Phosphate  (mitochondria)
   Genes: Suclg2 and Suclg1
   MetaNetX MNXR101453

7. Mesaconyl-CoA pyruvate-lyase
   H2O + Mesaconyl-CoA => Acetyl-CoA + Pyruvate  (mitochondria)
   MetaNetX MNXR101469

8. Itaconate  CoA ligase  ADP forming   mitochondrial, EC 6.2.1.5
   ATP + CoA + Itaconate <=> ADP + Itaconyl CoA + Phosphate  (mitochondria)
   Genes: Suclg1 and Sucla2
   KEGG R02404; MetaNetX MNXR100884

Genes: Suclg1, Suclg2, Sucla2

Subsystem: C5-BRANCHED DIBASIC ACID METABOLISM